Type: synthetic organic

Targets:
CREB binding lysine acetyltransferase [CREBBP] (binding; human; PROTAC; PMID 38530938)
EP300 lysine acetyltransferase [EP300] (binding; human; PROTAC; PMID 38530938)

Ligand: CBPD-409